An enzyme

Reaction
geranylgeranyl diphosphate = 9alpha-copalyl diphosphate

Reactions in KEGG
Geranylgeranyl diphosphate <=> 9alpha-Copalyl diphosphate (R06312)

Substrates
geranylgeranyl diphosphate

Products
9alpha-copalyl diphosphate

Pathways
Diterpenoid biosynthesis (map00904)
Biosynthesis of secondary metabolites (map01110)

The enzyme described above: syn-copalyl-diphosphate synthase
EC 5.5.1.14
Class: Isomerases > Intramolecular lyases > Intramolecular lyases (only sub-subclass identified to date)
Systematic name: 9alpha-copalyl-diphosphate lyase (ring-opening)
Also called: OsCyc1; OsCPSsyn; syn-CPP synthase; syn-copalyl diphosphate synthase; 9alpha-copalyl-diphosphate lyase (decyclizing)

Comment
Requires a divalent metal ion, preferably Mg2+, for activity. This class II terpene synthase produces syn-copalyl diphosphate, a precursor of several rice phytoalexins, including oryzalexin S and momilactones A and B. Phytoalexins are diterpenoid secondary metabolites that are involved in the defense mechanism of the plant, and are produced in response to pathogen attack through the perception of elicitor signal molecules such as chitin oligosaccharide, or after exposure to UV irradiation. The enzyme is constitutively expressed in the roots of plants where one of its products, momilactone B, acts as an allelochemical (a molecule released into the environment to suppress the growth of neighbouring plants). In other tissues the enzyme is upregulated by conditions that stimulate the biosynthesis of phytoalexins.

Orthologs
aphidicolan-16beta-ol synthase/syn-copalyl-diphosphate synthase (ACS, K12928)
syn-copalyl-diphosphate synthase (CPS4, K14043)

History
EC 5.5.1.14 created 2008

References
Otomo K et al. Biological functions of ent- and syn-copalyl diphosphate synthases in rice: key enzymes for the branch point of gibberellin and phytoalexin biosynthesis. Plant J 39:886-93 (2004) PMID:15341631
Xu M et al. Functional identification of rice syn-copalyl diphosphate synthase and its role in initiating biosynthesis of diterpenoid phytoalexin/allelopathic natural products. Plant J 39:309-18 (2004) PMID:15255861
